A KEGG ortholog group

[Functional classification]
KEGG Orthology (KO) > Brite Hierarchies > Protein families: metabolism > Peptidases and inhibitors
Peptidases and inhibitors > Serine peptidases > Family S1: chymotrypsin family

The ortholog described above: streptogrisin C
KEGG ortholog K18546
Symbol: sprC
EC: 3.4.21.-

[References]
Sidhu SS et al. Streptomyces griseus protease C. A novel enzyme of the chymotrypsin superfamily. J Biol Chem 269:20167-71 (1994) PMID:8051104
